Expression of Suppressor of Cytokine Signaling-3 (SOCS3) and its role in neuronal death after complete spinal cord injury
Expression of Suppressor of Cytokine Signaling-3 (SOCS3) and its role in neuronal death after complete spinal cord injury. Keun Woo Park, et al. Exp Neurol. ;0:65-75. PMC4194224, F7

A, SCI-induced increases in SOCS3 expression lead to inhibition of the Jak/STAT3 pathway, which in turn increases the Bax/Bcl-2 ratio. This contributes to SCI-induced neuronal death in vivo. B, Reduction of SOCS3 by shSOCS3 activates STAT3 signaling and decreases the Bax/Bcl-2 ratio, which consequently contributes to neuronal protection/survival after SCI.

Automatic matches of the figure's words to Homo sapiens gene names (unchecked): BAX, SOCS3, STAT3
